Transferred to 1.1.1.348 and 4.2.1.139
EC 1.1.1.246
Class: Oxidoreductases > Acting on the CH-OH group of donors > With NAD+ or NADP+ as acceptor

Comment
Transferred entry: pterocarpin synthase. This activity is now known to be catalysed by two enzymes, vestitone reductase (EC 1.1.1.348) and medicarpin synthase (EC 4.2.1.139).

History
EC 1.1.1.246 created 1992, deleted 2013
